monepantel
Bos taurus, Comparative Toxicogenomics Database, MeSH C533978

Interactions in context:
- monepantel inhibits the reaction [ABCG2 protein results in increased transport of bisbenzimide ethoxide trihydrochloride] (PMID 24389113)

Effects on cell and tissue processes:
- monepantel inhibits the reaction [ABCG2 protein affects positive regulation of transport], in Madin Darby Canine Kidney Cells (PMID 24389113)
